7alpha-Hydroxyandrostenedione (cpd03141) in ModelSEED biochemistry

formula C19H26O3, charge 0, mass 302.0; SMILES C[C@]12CCC(=O)C=C1C[C@@H](O)[C@@H]1[C@@H]2CC[C@]2(C)C(=O)CC[C@@H]12; InChIKey LFWLQMQUJQUZBD-TYHLISGHSA-N

Synonyms: 7alpha-Hydroxyandrost-4-ene-3,17-dione

KEGG C05296

Formed in:
- Androstenedione => 7alpha-Hydroxyandrostenedione (rxn01342)
- 7alpha-Hydroxytestosterone + A <=> 7alpha-Hydroxyandrostenedione + AH2 (rxn06779)
- O2 + Androstenedione + Reduced flavoprotein <=> H2O + 7alpha-Hydroxyandrostenedione + Oxidized flavoprotein (rxn14289, EC 1.14.14.1)